Cisapride
Mus musculus, Comparative Toxicogenomics Database, MeSH D020117

Interactions in context:
- Cisapride inhibits the reaction [TNFSF11 protein results in increased expression of ACP5 mRNA] (PMID 31150804)
- Cisapride inhibits the reaction [TNFSF11 protein results in increased expression of CTSK mRNA] (PMID 31150804)
- Cisapride inhibits the reaction [TNFSF11 protein results in increased expression of DCSTAMP mRNA] (PMID 31150804)
- Cisapride inhibits the reaction [TNFSF11 protein results in increased expression of FOS mRNA] (PMID 31150804)
- Cisapride inhibits the reaction [TNFSF11 protein results in increased expression of NFATC1 mRNA] (PMID 31150804)

Effects on cell and tissue processes:
- Cisapride promotes the reaction [TNFSF11 protein results in increased apoptotic nuclear changes], in Osteoclasts, Cells, Cultured (PMID 31150804)
- Cisapride inhibits the reaction [TNFSF11 protein results in increased multinuclear osteoclast differentiation], in Bone Marrow, Macrophages, Cells, Cultured (PMID 31150804)
- Cisapride inhibits the reaction [TNFSF11 protein results in increased regulation of actin filament organization], in Osteoclasts, Cells, Cultured (PMID 31150804)
